Relations of Homo sapiens H4C7 in Comparative Toxicogenomics Database, through Pathway Commons

H4C7 is affected by Arsenic [PMID 25304211]; aldehyde [PMID 25014914]; bis(2-ethylhexyl) phthalate [PMID 31163220]; butanal [PMID 26079696]; copper(II) sulfate [PMID 19549813]; lead(0) [PMID 19921347]; pentanal [PMID 26079696]; propanal [PMID 26079696]; sodium arsenite [PMID 25879800].